Pathway: L-homocysteine biosynthesis
Organism: Corynebacterium diphtheriae (strain ATCC 700971 / NCTC 13129 / Biotype gravis)

Class: Amino-acid biosynthesis

Sub-pathway: L-homocysteine from S-adenosyl-L-homocysteine
Step 1 of 1: Adenosylhomocysteinase, gene ahcY (DIP0692), UniProt P61456, EC 3.13.2.1
  S-adenosyl-L-homocysteine + H2O = L-homocysteine + adenosine [RHEA:21708]
  Cofactors: NAD(+)
  Location: Cytoplasm
  Function: May play a key role in the regulation of the intracellular concentration of adenosylhomocysteine.
  Evidence for the pathway: by sequence model
